RPLP0P10 (Homo sapiens): relations recorded in Comparative Toxicogenomics Database

RPLP0P10 is affected by butan-1-ol [PMID 29432896]; thapsigargin [PMID 29453283]; tunicamycin [PMID 29453283].